RHEA:79463: (2Z,6E)-farnesyl diphosphate = (Z)-gamma-bisabolene + diphosphate

Left side:
- (2Z,6E)-farnesyl diphosphate [2-cis,6-trans-farnesyl diphosphate(3−)]: CHEBI:162247; formula C15H25O7P2, charge -3; SMILES CC(C)=CCC/C(C)=C/CC/C(C)=C\COP(=O)([O-])OP(=O)([O-])[O-]
Right side:
- (Z)-gamma-bisabolene [(Z)-γ-bisabolene]: CHEBI:49238; formula C15H24, charge 0; SMILES CC(C)=CCC/C(C)=C1\CC=C(C)CC1
- diphosphate [diphosphate(3−)]: CHEBI:33019; formula HO7P2, charge -3; SMILES O=P([O-])([O-])OP(=O)([O-])O
Reaction SMILES (left to right): CC(C)=CCC/C(C)=C/CC/C(C)=C\COP(=O)([O-])OP(=O)([O-])[O-]>>CC(C)=CCC/C(C)=C1\CC=C(C)CC1.O=P([O-])([O-])OP(=O)([O-])O
Status: approved, chemically balanced.

Literature: PMID:38470919
